CTNNA1
Type: protein
Organism: Homo sapiens
Identifier: P35221
Protein name: Catenin alpha-1

Curated causal relations that act on it:
CDH1 (Cadherin-1) up-regulates CTNNA1 by binding.
  Evidence (PMID 24336504; Homo sapiens): Additionally, the E-cadherin associated protein _-catenin regulates YAP directly by sequestering YAP/14-3-3 complexes in the cytoplasm.

PTPN11 (Tyrosine-protein phosphatase non-receptor type 11) down-regulates CTNNA1 by dephosphorylation at Tyr148 (LADMADVyKLLVQLK).
  Evidence (PMID 16767162; Homo sapiens): Tyr148 of beta-catenin is an shp2 target dephosphorylation site. Together, these results suggest that beta-catenin plays a suppressor role in cell transformation and that shp2, by dephosphorylating beta-catenin, promotes mitogenic, cell survival and transformation signals.

CSNK2A1 (Casein kinase II subunit alpha) down-regulates CTNNA1 by phosphorylation at Ser641 (TPEELDDsDFETEDF).
  Evidence (PMID 19941816; Homo sapiens, glioblastoma cell): We demonstrate here that egfr activation results in disruption of the complex of beta-catenin and alpha-catenin, thereby abrogating the inhibitory effect of alpha-catenin on beta-catenin transactivation via ck2alpha-dependent phosphorylation of alpha-catenin at s641.

CDH11 (Cadherin-11) acts, with unknown effect, on CTNNA1 by binding.
  Evidence (PMID 10029089; Homo sapiens, breast cancer cell): Cadherin-11 is localized to a detergent-soluble pool and is associated with both alpha- and beta-catenin